Regulon: EIN3 regulon
Organism: Arabidopsis thaliana
Source: ATRM (Arabidopsis Transcriptional Regulatory Map)
Regulator gene: AT3G20770, Ethylene insensitive 3 family protein

Activated targets (11):
- ATACO2 (AT1G62380), aconitase 2: PMID 17011517
- ATACO1 (AT2G19590), aconitase 1: PMID 17011517
- EBF1 (AT2G25490), EIN3-binding F box protein 1: PMID 18466304, 17085683
- ATHCHIB (AT3G12500), basic chitinase: PMID 17965144
- ERF1 (AT3G23240), ethylene response factor 1: PMID 16682641, 12606727, 15208412, 11359609, 18466304, 9843677, 9851977, 18212030, 12045274, 12509529, 10648789
- PORB (AT4G27440), protochlorophyllide oxidoreductase B: PMID 19948955
- EBF2 (AT5G25350), EIN3-binding F box protein 2: PMID 18466304
- PDF1.2 (AT5G44420), plant defensin 1.2: PMID 17965144
- ERF2 (AT5G47220), ethylene responsive element binding factor 2: PMID 16183832
- ERF5 (AT5G47230), ethylene responsive element binding factor 5: PMID 18273012
- PORA (AT5G54190), protochlorophyllide oxidoreductase A: PMID 19948955

Repressed targets (1):
- EDS16 (AT1G74710), ADC synthase superfamily protein: PMID 20097792, 19717619
